MNXR114220: (S)-ureidoglycine:glyoxylate aminotransferase

Reaction: N-carbamoyl-2-oxoglycine + glycine = glyoxylate + (S)-2-ureidoglycine
Mass and charge balanced.
Compounds:
- N-carbamoyl-2-oxoglycine (MNXM1088; chebi:57824), C3H3N2O4, charge -1, SMILES NC(=O)NC(=O)C(=O)[O-]
- glycine (MNXM29; chebi:57305), C2H5NO2, charge 0, SMILES [NH3+]CC(=O)[O-]
- glyoxylate (MNXM69; chebi:36655), C2HO3, charge -1, SMILES O=CC(=O)[O-]
- (S)-2-ureidoglycine (MNXM729985; chebi:59947), C3H7N3O3, charge 0, SMILES NC(=O)N[C@H]([NH3+])C(=O)[O-]
EC numbers: 2.6.1.112 ((S)-ureidoglycine--glyoxylate transaminase)

The same reaction in each source database:
- KEGG R10908 ((S)-ureidoglycine:glyoxylate aminotransferase): (S)-Ureidoglycine + Glyoxylate <=> Glycine + Oxalureate
- MetaCyc RXN-11141: (S)-ureidoglycine + glyoxylate <=> N-carbamoyl-2-oxoglycine + glycine
- Rhea 33867: (S)-2-ureidoglycine + glyoxylate = N-carbamoyl-2-oxoglycine + glycine
- ModelSEED rxn21430 (RXN-11141.c): Glyoxalate + Ureidoglycine = Glycine + Oxalurate
